LRP1 (LDL receptor related protein 1)
Homo sapiens, CollecTRI2

Regulator class: other regulator or complex
Content: signed links from curated resources and from text mining of abstracts (ExTRI2); counts in brackets are statements of an increase or a decrease

Repressed targets (3):
- TGFB1 (transforming growth factor beta 1): GOA; PMID 31023188
- NOX4 (NADPH oxidase 4): GOA; PMID 31023188
- CCN2 (cellular communication network factor 2): GOA; PMID 31023188
